# YES1
Type: protein
Organism: Homo sapiens
Identifier: P07947
Protein name: Tyrosine-protein kinase Yes

Targets:
YES1 up-regulates the activity of ANXA2 by phosphorylation at Tyr24. PMID 33941853
YES1 up-regulates the activity of GLO1 by phosphorylation at Tyr136. PMID 34838714
YES1 up-regulates the activity of POU2F2 by phosphorylation. PMID 26979622
YES1 stabilizes SOCS1 by phosphorylation at Tyr80. PMID 31101761
YES1 up-regulates the activity of WBP2 by phosphorylation at Tyr231, Tyr192. PMID 21642474
YES1 up-regulates the activity of WWTR1 by phosphorylation at Tyr305. PMID 35041461
YES1 up-regulates the activity of YAP1 by phosphorylation at Tyr391, Tyr407. PMID 35041461, PMID 23245941
YES1 up-regulates the activity of YES1 by phosphorylation at Tyr426. PMID 9794236
YES1 down-regulates CDK4 by phosphorylation at Tyr17. PMID 18479465
YES1 down-regulates the activity of SOCS1 by phosphorylation at Tyr80. PMID 31101761
YES1 down-regulates the activity of YY1 by phosphorylation. PMID 26198631